Oat (MGI:MGI:97394)
Organism: Mus musculus
Type: Gene Ontology causal activity model

Other statements:
- Oat (located in mitochondrion (part of brain)) [high throughput direct assay: PMID 14651853]
- Oat (located in mitochondrion (part of heart)) [high throughput direct assay: PMID 14651853]
- Oat (located in mitochondrion (part of liver)) [high throughput direct assay: PMID 14651853]
- Oat (located in mitochondrion (part of metanephros)) [high throughput direct assay: PMID 14651853]
- Oat (located in mitochondrion) [high throughput direct assay: PMID 18614015]